Pathway: malonyl-CoA biosynthesis
Organism: Prochlorococcus marinus (strain MIT 9313)

Class: Lipid metabolism

Sub-pathway: malonyl-CoA from acetyl-CoA
Step 1 of 1: Acetyl-coenzyme A carboxylase carboxyl transferase subunit alpha, gene accA (PMT_1229), UniProt Q7V6D6, EC 2.1.3.15
  N(6)-carboxybiotinyl-L-lysyl-[protein] + acetyl-CoA = N(6)-biotinyl-L-lysyl-[protein] + malonyl-CoA [RHEA:54728]
  Location: Cytoplasm
  Function: Component of the acetyl coenzyme A carboxylase (ACC) complex. First, biotin carboxylase catalyzes the carboxylation of biotin on its carrier protein (BCCP) and then the CO(2) group is transferred by the carboxyltransferase to acetyl-CoA to form malonyl-CoA.
  Evidence for the pathway: by sequence model
Step 1 of 1: Acetyl-coenzyme A carboxylase carboxyl transferase subunit beta, gene accD (PMT_0534), UniProt Q7V839, EC 2.1.3.15
  N(6)-carboxybiotinyl-L-lysyl-[protein] + acetyl-CoA = N(6)-biotinyl-L-lysyl-[protein] + malonyl-CoA [RHEA:54728]
  Cofactors: Zn(2+)
  Location: Cytoplasm
  Evidence for the pathway: by sequence model
